Curated chemical-gene interactions, Comparative Toxicogenomics Database
Organism: Mus musculus

The compound results in increased expression of mRNA:
- Aacs, Abcc4, Abcg2, Abhd1, Abhd6, Acaa1a, Acot1, Acot2, Acot3, Acot4, Acox1, Acsl1, Acyp2, Aldh3a2, Aox1, Arpp19, Bhlhb9, Ca2, Cbr3, Cd36, Celf2, Chpt1, Chrna2, Clstn3, Crat, Csad, Csf2rb, Cyp2b10, Cyp4a12a, Cyp4a14, Decr1, Dhcr24, Dnase2a, Ehhadh, Entpd5, Ephx1, Fitm2, Gale, Golm2, Gsta2, Gstm1, Gstm3, Gstm4, Hsdl2, Hspb1, Htatip2, Me1, Mgll, Mlkl, Pctp, Pex11a, Rab30, Rad51b, Rarres1, Rcan2, Rdh16, Retsat, Serinc2, Slc22a5, Slc48a1, Srxn1, Tmed5, Tubb4b, Ugdh, Vnn1 (PMID 30629241)
- Cebpa, Fabp4, Fasn, Lpl, Pnpla2, Pparg (PMID 24911977)
- Aldh3a1, Osgin1, Txnrd1 (PMID 34427685)
- Cyp4a10 (PMID 32040184)
- Nr1i3 (PMID 16929008)

The compound results in decreased expression of mRNA:
- Apoa4, Atp6v0d2, Avpr1a, Cela1, Comt, Cyp4f14, Enho, Fmo3, Fn3k, Foxq1, Gprc5c, Gprin3, Gulo, Hsd3b2, Il6ra, Kcnk5, Lifr, Limd2, Nat8f1, Nfia, Oxnad1, Pklr, Ppp1r3b, Rdh5, Sdc4, Sdr9c7, Tent5c, Tsc22d3, Upp2 (PMID 30629241)
- Cyp11a1, Star, Tspo (PMID 17463061)
- Bdnf, Fos (PMID 12111003)
- Cpt1b (PMID 24911977)

The compound analog results in decreased expression of mRNA:
- Cyp11a1, Hmgcr, Hmgcs1, Hsd17b13, Hsd3b1, Star, Tspo (PMID 21745691)

The compound results in increased expression of protein:
- Gfap (PMID 14555407)
- Pparg (PMID 24911977)
- Slc6a3 (PMID 12428726)
- Snca (PMID 14575646)
- Sqstm1 (PMID 38040083)

The compound results in decreased expression of protein:
- Cyp11a1, Star (PMID 17463061)
- Fos (PMID 11082455)
- Slc6a3 (PMID 14555407)

The compound metabolite results in increased expression of mRNA:
- Esr1 (PMID 20574910)

The compound results in increased activity of protein:
- Ppara (PMID 30629241)

The compound results in decreased activity of protein:
- Tdo2 (PMID 2547861)

The compound results in increased secretion of protein:
- Tnf (PMID 27655349)

Interactions in context:
- [Pyridostigmine Bromide co-treated with the compound] results in increased expression of AGER protein (PMID 32832901)
- [Pyridostigmine Bromide co-treated with the compound] results in increased expression of AIF1 protein (PMID 27984134)
- the compound inhibits the reaction [INS1 protein results in increased expression of and results in increased phosphorylation of AKT1 protein] (PMID 24911977)
- the compound results in decreased expression of and results in increased phosphorylation of AKT1 protein (PMID 24911977)
- NLRP3 protein affects the reaction [[Pyridostigmine Bromide co-treated with the compound] results in decreased expression of BDNF protein] (PMID 32832901)
- [the compound co-treated with DDT co-treated with Diethylstilbestrol] inhibits the reaction [Potassium results in increased expression of BDNF mRNA] (PMID 15527870)
- the compound inhibits the reaction [Potassium results in increased expression of BDNF mRNA] (PMID 15527870)
- the compound inhibits the reaction [Veratridine results in increased expression of BDNF mRNA] (PMID 11082455)
- [Pyridostigmine Bromide co-treated with the compound] results in decreased expression of BDNF protein (PMID 32832901)
- Butyric Acid inhibits the reaction [[the compound co-treated with Pyridostigmine Bromide co-treated with Corticosterone] results in increased expression of CCL2 mRNA] (PMID 29751049)
- [the compound co-treated with Pyridostigmine Bromide co-treated with Corticosterone] results in increased expression of CCL2 mRNA (PMID 29751049)
- Butyric Acid inhibits the reaction [[the compound co-treated with Pyridostigmine Bromide co-treated with Corticosterone] results in increased expression of CD68 mRNA] (PMID 29751049)
- [the compound co-treated with Pyridostigmine Bromide co-treated with Corticosterone] results in increased expression of CD68 mRNA (PMID 29751049)
- CES1 protein results in increased hydrolysis of the compound (PMID 16387282)
- CES2 protein results in increased hydrolysis of the compound (PMID 16387282)
- CES2E protein affects the metabolism of the compound (PMID 15123619)
- [the compound co-treated with Pyridostigmine Bromide co-treated with Corticosterone] results in increased expression of CLDN2 protein (PMID 29751049)
- [Pyridostigmine Bromide co-treated with the compound] results in decreased expression of CLDN5 mRNA (PMID 32832901)
- [Pyridostigmine Bromide co-treated with the compound] results in decreased expression of CLDN5 protein (PMID 32832901)
- [the compound co-treated with DDT co-treated with Diethylstilbestrol] inhibits the reaction [Potassium results in increased expression of FOS mRNA] (PMID 15527870)
- the compound inhibits the reaction [Potassium results in increased expression of FOS mRNA] (PMID 15527870)
- the compound inhibits the reaction [Veratridine results in increased expression of FOS mRNA] (PMID 11082455)
- [Pyridostigmine Bromide co-treated with the compound] results in increased expression of GFAP protein (PMID 27984134)
- [Hexachlorocyclohexane co-treated with the compound] results in decreased activity of GSR protein (PMID 16718366)
- Butyric Acid inhibits the reaction [[the compound co-treated with Pyridostigmine Bromide co-treated with Corticosterone] results in decreased expression of HCAR2 protein] (PMID 29751049)
- [the compound co-treated with Pyridostigmine Bromide co-treated with Corticosterone] results in decreased expression of HCAR2 protein (PMID 29751049)
- Butyric Acid inhibits the reaction [[the compound co-treated with Pyridostigmine Bromide co-treated with Corticosterone] results in increased secretion of HMGB1 protein] (PMID 29751049)
- [the compound co-treated with Pyridostigmine Bromide co-treated with Corticosterone] results in increased secretion of HMGB1 protein (PMID 29751049)
- [Pyridostigmine Bromide co-treated with the compound] results in increased expression of HMGB1 protein (PMID 32832901)
- IFNG protein affects the susceptibility to [the compound co-treated with Urocanic Acid] (PMID 14617103)
- NLRP3 protein affects the reaction [[Pyridostigmine Bromide co-treated with the compound] results in increased expression of IL18 protein] (PMID 32832901)
- [Pyridostigmine Bromide co-treated with the compound] results in increased expression of IL18 protein (PMID 32832901)
- Butyric Acid inhibits the reaction [[the compound co-treated with Pyridostigmine Bromide co-treated with Corticosterone] results in increased expression of and results in increased secretion of IL1B protein] (PMID 29751049)
- Butyric Acid inhibits the reaction [[the compound co-treated with Pyridostigmine Bromide co-treated with Corticosterone] results in increased expression of IL1B mRNA] (PMID 29751049)
- NLRP3 protein affects the reaction [[Pyridostigmine Bromide co-treated with the compound] results in increased expression of IL1B protein] (PMID 32832901)
- [the compound co-treated with Pyridostigmine Bromide co-treated with Corticosterone] results in increased expression of and results in increased secretion of IL1B protein (PMID 29751049)
- [the compound co-treated with Pyridostigmine Bromide co-treated with Corticosterone] results in increased expression of IL1B mRNA (PMID 29751049)
- [Pyridostigmine Bromide co-treated with the compound] results in increased expression of IL1B protein (PMID 32832901)
- NLRP3 protein affects the reaction [[Pyridostigmine Bromide co-treated with the compound] results in increased expression of IL6 protein] (PMID 32832901)
- [Pyridostigmine Bromide co-treated with the compound] results in increased expression of IL6 protein (PMID 32832901)
- the compound inhibits the reaction [INS1 protein results in increased phosphorylation of PDK1 protein] (PMID 24911977)
- Butyric Acid inhibits the reaction [[the compound co-treated with Pyridostigmine Bromide co-treated with Corticosterone] results in increased secretion of LEP protein] (PMID 29751049)
- [the compound co-treated with Pyridostigmine Bromide co-treated with Corticosterone] results in increased secretion of LEP protein (PMID 29751049)
- the compound results in increased lipidation of and results in increased localization of MAP1LC3B protein (PMID 38040083)
- the compound binds to and results in increased activity of NR1I2 protein (PMID 21115097, 33049310)
- Butyric Acid inhibits the reaction [[the compound co-treated with Pyridostigmine Bromide co-treated with Corticosterone] results in decreased expression of OCLN protein] (PMID 29751049)
- [the compound co-treated with Pyridostigmine Bromide co-treated with Corticosterone] results in decreased expression of OCLN protein (PMID 29751049)
- Butyric Acid inhibits the reaction [[the compound co-treated with Pyridostigmine Bromide co-treated with Corticosterone] results in increased expression of PFKP mRNA] (PMID 29751049)
- [the compound co-treated with Pyridostigmine Bromide co-treated with Corticosterone] results in increased expression of PFKP mRNA (PMID 29751049)
- TLR4 gene mutant form inhibits the reaction [[the compound co-treated with Pyridostigmine Bromide co-treated with Corticosterone] results in increased expression of PFKP mRNA] (PMID 29751049)
- Butyric Acid inhibits the reaction [[the compound co-treated with Pyridostigmine Bromide co-treated with Corticosterone] results in increased expression of PPARA mRNA] (PMID 29751049)
- [the compound co-treated with Pyridostigmine Bromide co-treated with Corticosterone] results in increased expression of PPARA mRNA (PMID 29751049)
- PPARA gene mutant form results in decreased susceptibility to the compound (PMID 30629241)
- TLR4 gene mutant form inhibits the reaction [[the compound co-treated with Pyridostigmine Bromide co-treated with Corticosterone] results in increased expression of PPARA mRNA] (PMID 29751049)
- Butyric Acid inhibits the reaction [[the compound co-treated with Pyridostigmine Bromide co-treated with Corticosterone] results in decreased expression of PPARG mRNA] (PMID 29751049)
- the compound binds to and results in increased activity of PPARG protein (PMID 33049310)
- [the compound co-treated with Pyridostigmine Bromide co-treated with Corticosterone] results in decreased expression of PPARG mRNA (PMID 29751049)
- Butyric Acid inhibits the reaction [[the compound co-treated with Pyridostigmine Bromide co-treated with Corticosterone] results in increased expression of SLC2A1 mRNA] (PMID 29751049)
- [the compound co-treated with Pyridostigmine Bromide co-treated with Corticosterone] results in increased expression of SLC2A1 mRNA (PMID 29751049)
- TLR4 gene mutant form inhibits the reaction [[the compound co-treated with Pyridostigmine Bromide co-treated with Corticosterone] results in increased expression of SLC2A1 mRNA] (PMID 29751049)
- Butyric Acid inhibits the reaction [[the compound co-treated with Pyridostigmine Bromide co-treated with Corticosterone] results in increased expression of SLC2A4 mRNA] (PMID 29751049)
- [the compound co-treated with Pyridostigmine Bromide co-treated with Corticosterone] results in increased expression of SLC2A4 mRNA (PMID 29751049)
- TLR4 gene mutant form inhibits the reaction [[the compound co-treated with Pyridostigmine Bromide co-treated with Corticosterone] results in increased expression of SLC2A4 mRNA] (PMID 29751049)
- Butyric Acid inhibits the reaction [[the compound co-treated with Pyridostigmine Bromide co-treated with Corticosterone] results in increased expression of SREBF1 mRNA] (PMID 29751049)
- [the compound co-treated with Pyridostigmine Bromide co-treated with Corticosterone] results in increased expression of SREBF1 mRNA (PMID 29751049)
- TLR4 gene mutant form inhibits the reaction [[the compound co-treated with Pyridostigmine Bromide co-treated with Corticosterone] results in increased expression of SREBF1 mRNA] (PMID 29751049)
- [Pyridostigmine Bromide co-treated with the compound] results in decreased expression of SYP protein (PMID 25785457)
- Butyric Acid inhibits the reaction [[the compound co-treated with Pyridostigmine Bromide co-treated with Corticosterone] results in increased expression of TLR4 protein] (PMID 29751049)
- [the compound co-treated with Pyridostigmine Bromide co-treated with Corticosterone] results in increased expression of TLR4 protein (PMID 29751049)
- TLR4 gene mutant form inhibits the reaction [[the compound co-treated with Pyridostigmine Bromide co-treated with Corticosterone] results in increased expression of TLR5 protein] (PMID 29751049)
- Butyric Acid inhibits the reaction [[the compound co-treated with Pyridostigmine Bromide co-treated with Corticosterone] results in increased expression of TLR5 protein] (PMID 29751049)
- [the compound co-treated with Pyridostigmine Bromide co-treated with Corticosterone] results in increased expression of TLR5 protein (PMID 29751049)
- Butyric Acid inhibits the reaction [[the compound co-treated with Pyridostigmine Bromide co-treated with Corticosterone] results in increased expression of TNF mRNA] (PMID 29751049)
- [the compound co-treated with Pyridostigmine Bromide co-treated with Corticosterone] results in increased expression of TNF mRNA (PMID 29751049)
- Tetrodotoxin inhibits the reaction [the compound results in increased secretion of TNF protein] (PMID 27655349)
- TNF protein affects the susceptibility to the compound (PMID 14617103)

Effects on cell and tissue processes:
- AICA ribonucleotide inhibits the reaction [the compound results in decreased activation of protein kinase activity], in Muscle Cells, Cell Line (PMID 28866332)
- AICA ribonucleotide inhibits the reaction [[the compound results in decreased activation of protein kinase activity] which results in decreased AMP-activated protein kinase activity], in Muscle Cells, Cell Line (PMID 28866332)
- the compound results in decreased activation of protein kinase activity, in Muscle Cells, Cell Line (PMID 28866332)
- [the compound results in decreased activation of protein kinase activity] which results in decreased AMP-activated protein kinase activity, in Muscle Cells, Cell Line (PMID 28866332)
- [Pyridostigmine Bromide co-treated with the compound] results in increased astrocyte activation, in Hippocampus (PMID 27984134)
- [Pyridostigmine Bromide co-treated with the compound] affects cellular lipid metabolic process, in Brain (PMID 27984134)
- [Pyridostigmine Bromide co-treated with the compound] affects cellular lipid metabolic process, in Plasma (PMID 27984134)
- [[Pyridostigmine Bromide co-treated with the compound] affects cellular lipid metabolic process] which affects the abundance of acylcarnitine, in Plasma (PMID 27984134)
- [[Pyridostigmine Bromide co-treated with the compound] affects cellular lipid metabolic process] which results in decreased abundance of 3-Hydroxybutyric Acid, in Brain (PMID 27984134)
- [[Pyridostigmine Bromide co-treated with the compound] affects cellular lipid metabolic process] which results in decreased abundance of acylcarnitine, in Brain (PMID 27984134)
- [[Pyridostigmine Bromide co-treated with the compound] affects cellular lipid metabolic process] which results in decreased abundance of Cardiolipins, in Brain (PMID 27984134)
- [[Pyridostigmine Bromide co-treated with the compound] affects cellular lipid metabolic process] which results in decreased abundance of Fatty Acids, Omega-3, in Brain (PMID 27984134)
- [[Pyridostigmine Bromide co-treated with the compound] affects cellular lipid metabolic process] which results in decreased abundance of Fatty Acids, Omega-6, in Brain (PMID 27984134)
- [[Pyridostigmine Bromide co-treated with the compound] affects cellular lipid metabolic process] which results in decreased abundance of Lysophosphatidylcholines, in Brain (PMID 27984134)
- [[Pyridostigmine Bromide co-treated with the compound] affects cellular lipid metabolic process] which results in decreased abundance of Phosphatidylcholines, in Brain (PMID 27984134)
- [[Pyridostigmine Bromide co-treated with the compound] affects cellular lipid metabolic process] which results in decreased abundance of Phosphatidylethanolamines, in Brain (PMID 27984134)
- [[Pyridostigmine Bromide co-treated with the compound] affects cellular lipid metabolic process] which results in decreased abundance of Phosphatidylinositols, in Brain (PMID 27984134)
- the compound results in decreased DNA methylation, in Embryo, Mammalian, Stem Cells (PMID 33865946)
- the compound results in increased DNA synthesis involved in DNA replication, in Hepatocytes (PMID 32040184)
- the compound results in increased DNA synthesis involved in DNA replication, in Bronchi, Epithelial Cells (PMID 34427685)
- the compound inhibits the reaction [INS1 protein results in increased glucose import], in Myoblasts, Cell Line (PMID 24911977)
- [Pyridostigmine Bromide co-treated with the compound] affects glycolytic process, in Brain (PMID 27984134)
- [[Pyridostigmine Bromide co-treated with the compound] affects glycolytic process] which results in decreased abundance of 3-phosphoglycerate, in Brain (PMID 27984134)
- [[Pyridostigmine Bromide co-treated with the compound] affects glycolytic process] which results in decreased abundance of alpha-glycerophosphoric acid, in Brain (PMID 27984134)
- [[Pyridostigmine Bromide co-treated with the compound] affects glycolytic process] which results in decreased abundance of Lactic Acid, in Brain (PMID 27984134)
- Butyric Acid inhibits the reaction [[the compound co-treated with Pyridostigmine Bromide co-treated with Corticosterone] results in decreased host-mediated regulation of intestinal microbiota composition], in Intestines (PMID 29751049)
- [the compound co-treated with Pyridostigmine Bromide co-treated with Corticosterone] results in decreased host-mediated regulation of intestinal microbiota composition, in Intestines (PMID 29751049)
- the compound results in decreased microglia development, in Prosencephalon, Microglia (PMID 40517329)
- [Pyridostigmine Bromide co-treated with the compound] results in increased microglial cell activation, in Frontal Lobe (PMID 32832901)
- the compound results in increased negative regulation of mitochondrial membrane potential, in Brain, Neural Stem Cells, Cell Line, Tumor (PMID 38040083)
- [Pyridostigmine Bromide co-treated with the compound] results in increased NLRP3 inflammasome complex assembly, in Frontal Lobe (PMID 32832901)
- [[Pyridostigmine Bromide co-treated with the compound] results in increased NLRP3 inflammasome complex assembly] which results in increased expression of IL18 protein, in Frontal Lobe (PMID 32832901)
- [[Pyridostigmine Bromide co-treated with the compound] results in increased NLRP3 inflammasome complex assembly] which results in increased expression of IL1B protein, in Frontal Lobe (PMID 32832901)
- [[Pyridostigmine Bromide co-treated with the compound] results in increased NLRP3 inflammasome complex assembly] which results in increased expression of IL6 protein, in Frontal Lobe (PMID 32832901)
- the compound results in increased positive regulation of cell population proliferation, in Lung (PMID 28431163)
- the compound results in increased positive regulation of cell population proliferation, in Bronchi, Epithelial Cells (PMID 34427685)
- the compound results in increased positive regulation of hepatocyte proliferation, in Liver, Hepatocytes (PMID 30629241)
- [Pyridostigmine Bromide co-treated with the compound] results in increased positive regulation of microglial cell activation, in Hippocampus (PMID 27984134)
- the compound results in increased positive regulation of reactive oxygen species biosynthetic process, in Muscle Cells, Cell Line (PMID 28866332)
- the compound results in increased positive regulation of sodium ion import across plasma membrane, in Microglia, Cell Line (PMID 27655349)
- Tetrodotoxin inhibits the reaction [the compound results in increased positive regulation of sodium ion import across plasma membrane], in Microglia, Cell Line (PMID 27655349)
- the compound results in increased positive regulation of tumor necrosis factor production, in Microglia, Cell Line (PMID 27655349)
- Tetrodotoxin inhibits the reaction [the compound results in increased positive regulation of tumor necrosis factor production], in Microglia, Cell Line (PMID 27655349)
- Butyric Acid inhibits the reaction [[the compound co-treated with Pyridostigmine Bromide co-treated with Corticosterone] results in increased protein localization to plasma membrane raft], in Intestine, Small (PMID 29751049)
- Butyric Acid inhibits the reaction [[the compound co-treated with Pyridostigmine Bromide co-treated with Corticosterone] results in increased protein localization to plasma membrane raft], in Liver (PMID 29751049)
- Butyric Acid inhibits the reaction [[[the compound co-treated with Pyridostigmine Bromide co-treated with Corticosterone] results in increased protein localization to plasma membrane raft] which affects the localization of TLR4 protein], in Intestine, Small (PMID 29751049)
- Butyric Acid inhibits the reaction [[[the compound co-treated with Pyridostigmine Bromide co-treated with Corticosterone] results in increased protein localization to plasma membrane raft] which affects the localization of TLR4 protein], in Liver (PMID 29751049)
- [the compound co-treated with Pyridostigmine Bromide co-treated with Corticosterone] results in increased protein localization to plasma membrane raft, in Intestine, Small (PMID 29751049)
- [the compound co-treated with Pyridostigmine Bromide co-treated with Corticosterone] results in increased protein localization to plasma membrane raft, in Liver (PMID 29751049)
- [[the compound co-treated with Pyridostigmine Bromide co-treated with Corticosterone] results in increased protein localization to plasma membrane raft] which affects the localization of TLR4 protein, in Intestine, Small (PMID 29751049)
- [[the compound co-treated with Pyridostigmine Bromide co-treated with Corticosterone] results in increased protein localization to plasma membrane raft] which affects the localization of TLR4 protein, in Liver (PMID 29751049)
- [Pyridostigmine Bromide co-treated with the compound] affects reactive oxygen species metabolic process, in Frontal Lobe (PMID 32832901)
- [[Pyridostigmine Bromide co-treated with the compound] affects reactive oxygen species metabolic process] which results in increased abundance of 3-nitrotyrosine, in Frontal Lobe (PMID 32832901)
- [Pyridostigmine Bromide co-treated with the compound] affects tricarboxylic acid cycle, in Brain (PMID 27984134)
- [[Pyridostigmine Bromide co-treated with the compound] affects tricarboxylic acid cycle] which results in decreased abundance of Citric Acid, in Brain (PMID 27984134)
- [[Pyridostigmine Bromide co-treated with the compound] affects tricarboxylic acid cycle] which results in decreased abundance of fumaric acid, in Brain (PMID 27984134)
- [[Pyridostigmine Bromide co-treated with the compound] affects tricarboxylic acid cycle] which results in decreased abundance of isocitric acid, in Brain (PMID 27984134)
- [[Pyridostigmine Bromide co-treated with the compound] affects tricarboxylic acid cycle] which results in decreased abundance of malic acid, in Brain (PMID 27984134)
- [[Pyridostigmine Bromide co-treated with the compound] affects tricarboxylic acid cycle] which results in decreased abundance of Succinic Acid, in Brain (PMID 27984134)
- the compound affects the reaction [Ivermectin affects triglyceride biosynthetic process], in 3T3-L1 Cells (PMID 31199990)
- the compound affects triglyceride biosynthetic process, in 3T3-L1 Cells (PMID 31199990)
- the compound results in increased triglyceride biosynthetic process, in 3T3-L1 Cells (PMID 24911977)
- Butyric Acid inhibits the reaction [[the compound co-treated with Pyridostigmine Bromide co-treated with Corticosterone] results in decreased triglyceride homeostasis], in Serum (PMID 29751049)
- Butyric Acid inhibits the reaction [[[the compound co-treated with Pyridostigmine Bromide co-treated with Corticosterone] results in decreased triglyceride homeostasis] which results in increased abundance of Triglycerides], in Serum (PMID 29751049)
- [the compound co-treated with Pyridostigmine Bromide co-treated with Corticosterone] results in decreased triglyceride homeostasis, in Serum (PMID 29751049)
- [[the compound co-treated with Pyridostigmine Bromide co-treated with Corticosterone] results in decreased triglyceride homeostasis] which results in increased abundance of Triglycerides, in Serum (PMID 29751049)

Compound: Permethrin (MeSH D026023)
